MNXR165028: reaction in the MetaNetX namespace

Reaction: 2 a reduced ferredoxin [iron-sulfur] cluster + 2 H(+) + all-trans-capsanthin + O2 = 2 an oxidized ferredoxin [iron-sulfur] cluster + (5R,6S)-5,6-epoxi-capsanthin + H2O
Mass and charge balanced.
Compounds:
- a reduced ferredoxin [iron-sulfur] cluster (MNXM169; metacycM:Reduced-ferredoxins), Fe2S2*8, charge 1, SMILES [*][*][Fe+2]1([*][*])[S-2][Fe+3]([*][*])([*][*])[S-2]1
- H(+) (MNXM1; mnx:PROTON), H, charge 1, SMILES [H+]
- all-trans-capsanthin (MNXM734735; chebi:3375), C40H56O3, charge 0, SMILES CC1=C(/C=C/C(C)=C/C=C/C(C)=C/C=C/C=C(C)/C=C/C=C(C)/C=C/C(=O)[C@]2(C)C[C@@H](O)CC2(C)C)C(C)(C)C[C@H](O)C1
- O2 (MNXM735438; chebi:15379), O2, charge 0, SMILES O=O
- an oxidized ferredoxin [iron-sulfur] cluster (MNXM178; metacycM:Oxidized-ferredoxins), Fe2S2*8, charge 2, SMILES [*][*][Fe+3]1([*][*])[S-2][Fe+3]([*][*])([*][*])[S-2]1
- (5R,6S)-5,6-epoxi-capsanthin (MNXM730438; chebi:91165), C40H56O4, charge 0, SMILES CC(/C=C/C=C(C)/C=C/C(=O)[C@]1(C)C[C@@H](O)CC1(C)C)=C\C=C\C=C(C)\C=C\C=C(C)\C=C\[C@@]12O[C@]1(C)C[C@@H](O)CC2(C)C
- H2O (WATER; mnx:WATER), H2O, charge 0, SMILES [H]O[H]
EC numbers: 1.14.15

The same reaction in each source database:
- MetaCyc RXN-20700: capsanthin + 2 a reduced ferredoxin [iron-sulfur] cluster + 2 H+ + dioxygen => capsanthin-5,6-epoxide + 2 an oxidized ferredoxin [iron-sulfur] cluster + H2O
